EC 3.4.21.79: granzyme B

Reaction catalysed:
- Preferential cleavage: -Asp-|-Xaa- >> -Asn-|-Xaa- > -Met-|-Xaa-, -Ser-|-Xaa-
Other names: cytotoxic t-lymphocyte proteinase 2
Comments:
- From cytotoxic T lymphocyte granules.
- Belongs to peptidase family S1.
Class: Hydrolases (EC 3.-.-.-) > Acting on peptide bonds (peptidases) (EC 3.4.-.-) > Serine endopeptidases (EC 3.4.21.-)

Swiss-Prot proteins (3 in 3 organisms):
- Homo sapiens (Human): GZMB (P10144)
- Mus musculus (Mouse): Gzmb (P04187)
- Rattus norvegicus (Rat): Gzmb (P18291)
